Curated chemical-gene interactions, Comparative Toxicogenomics Database
Organism: Oryctolagus cuniculus

The compound results in increased secretion of protein:
- NPPA (PMID 12037379)

Compound: moxonidine (MeSH C043482)
